Organism: Bacillus subtilis 168
Source: SubtiWiki

Genes in order:
1. yuzI (BSU_31319): unknown
2. yugP (BSU_31310): unknown

Operon: yuzI to yugP operon
